# pyruvate dehydrogenase kinase 3
Class: enzyme
Family: PDHK family
Genes: human PDK3; mouse Pdk3; rat Pdk3

Ligands:
1. VER-246608 (inhibitor, inhibition, family selective; pIC50 7.4; human; PMID 25404640)